L-leucine biosynthesis in Neisseria meningitidis serogroup B (strain ATCC BAA-335 / MC58)

Class: Amino-acid biosynthesis

Sub-pathway: L-leucine from 3-methyl-2-oxobutanoate
Step 1 of 4: 2-isopropylmalate synthase, gene leuA (NMB1070), UniProt Q9JZG1, EC 2.3.3.13
  3-methyl-2-oxobutanoate + acetyl-CoA + H2O => (2S)-2-isopropylmalate + CoA + H(+) [RHEA:21524] PMID:20117081
  Cofactors: Mn(2+)
  Regulation: Inhibited by 3-bromo substituents and Leu, the pathway end product.
  Location: Cytoplasm
  Evidence for the pathway: curator inference (PMID:20117081)
Step 2 of 4: 3-isopropylmalate dehydratase large subunit, gene leuC (NMB1036), UniProt Q9JZI5, EC 4.2.1.33
  (2R,3S)-3-isopropylmalate = (2S)-2-isopropylmalate [RHEA:32287]
  Cofactors: [4Fe-4S] cluster
  Function: Catalyzes the isomerization between 2-isopropylmalate and 3-isopropylmalate, via the formation of 2-isopropylmaleate.
  Evidence for the pathway: by sequence model
Step 2 of 4: 3-isopropylmalate dehydratase small subunit, gene leuD (NMB1034), UniProt Q9JZI6, EC 4.2.1.33
  (2R,3S)-3-isopropylmalate = (2S)-2-isopropylmalate [RHEA:32287]
  Evidence for the pathway: by sequence model
Step 3 of 4: 3-isopropylmalate dehydrogenase, gene leuB (NMB1031), UniProt Q9JZI9, EC 1.1.1.85
  (2R,3S)-3-isopropylmalate + NAD(+) = 4-methyl-2-oxopentanoate + CO2 + NADH [RHEA:32271]
  Cofactors: Mg(2+), Mn(2+)
  Location: Cytoplasm
  Evidence for the pathway: by sequence model
